Ligand: A0A1D5RM80
Organism: Mus musculus

Receptors in cell-cell communication lists:
1. A0A0G2JGM8: listed by OmniPath ligrecextra; PMID 27091502, 34022279, 24273166, 25728924, 35907405
2. Adgrl1 (Adhesion G protein-coupled receptor L1): listed by OmniPath ligrecextra; PMID 27091502, 30477585, 34022279, 25728924, 35907405